Pathway figure: Pathway by which myoglobin expression decreases tumor growth and proliferation in breast cancer cells
Paper: Myoglobin induces mitochondrial fusion, thereby inhibiting breast cancer cell proliferation. Andrea Braganza, et al. J Biol Chem. 2019 May 3;294(18):7269-7282. PMC6509513, F7
Possible Homo sapiens genes, matched automatically to the figure's text: MFN2, MFN1

Caption: Schematic diagram of the pathway by which myoglobin expression decreases tumor growth and proliferation in breast cancer cells. We propose that expression of myoglobin in breast cancer cells causes an increase in oxidant damage to parkin, resulting in parkin's degradation. This decrease in parkin allows for stabilization of MFN1/2 and increased mitochondrial hyperfusion, leading to cell cycle arrest through increased p21 and decreased cyclin E expression, ultimately culminating in inhibition of cellular proliferation and tumor growth.
